Akt-I-1,2 compound
Mus musculus, Comparative Toxicogenomics Database, MeSH C501521

Akt-I-1,2 compound results in decreased phosphorylation of protein:
- Akt1, Akt1s1, Ndrg1 (PMID 20880397)

Akt-I-1,2 compound results in decreased expression of mRNA:
- Fbxo32, Trim63 (PMID 21832246)

Interactions in context:
- Akt-I-1,2 compound inhibits the reaction [Flurbiprofen results in increased phosphorylation of and results in increased activity of AKT1 protein] (PMID 16949054)
- Akt-I-1,2 compound inhibits the reaction [INS1 protein results in decreased phosphorylation of NDRG1 protein] (PMID 20880397)
- Akt-I-1,2 compound inhibits the reaction [INS1 protein results in increased transport of Sodium] (PMID 20880397)
- Akt-I-1,2 compound inhibits the reaction [INS1 protein results in increased uptake of Glucose] (PMID 25543134)
- Akt-I-1,2 compound inhibits the reaction [mono-(2-ethylhexyl)phthalate promotes the reaction [INS1 protein results in increased uptake of Glucose]] (PMID 25543134)
- Akt-I-1,2 compound inhibits the reaction [Flurbiprofen results in increased expression of PSCA protein] (PMID 16949054)

Effects on cell and tissue processes:
- Akt-I-1,2 compound inhibits the reaction [INS protein results in increased establishment of protein localization to plasma membrane], in 3T3-L1 Cells (PMID 30591588)
- Akt-I-1,2 compound inhibits the reaction [[INS protein results in increased establishment of protein localization to plasma membrane] which affects the localization of SLC2A4 protein], in 3T3-L1 Cells (PMID 30591588)
- Akt-I-1,2 compound inhibits the reaction [erdosteine inhibits the reaction [Cisplatin results in increased positive regulation of cell death]], in Organ of Corti, Epithelial Cells, Cell Line (PMID 26193055)
